Relations of Homo sapiens PDGFRB in PhosphoSitePlus, through Pathway Commons

PDGFRB changes the state of FYN [PMID 1374684, 1381348, 1696179, 2415973, 2466336, 2833705 and 132 more]; PLCG1 [PMID 1374684, 1381348, 1656221, 2466336, 2472219, 2833705 and 236 more]; PTK2 [PMID 12140745, 14660655, 16124896, 17640567, 17888894, 18594523 and 12 more]; SRC [PMID 1696179, 2136766, 2415973, 7477410, 7578094, 7730365 and 379 more].
PDGFRB controls phosphorylation of ABL2 [PMID 15735735, 16464493, 16946300, 18083107, 18180459, 18691976 and 27 more]; ETV6 [PMID 10597306, 16464493, 19690332, 21712546, 21983960, 22547687 and 3 more]; FYN [PMID 1696179, 2415973, 7477410, 7730365, 9425276, 9742401 and 9 more]; MUC1 [PMID 14521915, 15471854, 16507569, 17545600, 17586693, 18083107 and 5 more]; PDGFRA [PMID 7523122, 11896619, 18701889, 20736484, 21496277, 25884760 and 1 more]; PLCG1 [PMID 8657103, 10579907, 11839772, 12029091, 12601080, 12730118 and 88 more]; PTK2 [PMID 19369195, 20071362, 20802513, 23716717, 25159151]; SRC [PMID 1696179, 2136766, 2415973, 7477410, 7578094, 7730365 and 377 more]; THOC5 [PMID 18373705, 23032722, 26919114]; TNK2 [PMID 20736484, 25257795].
PDGFRB has its phosphorylation controlled by ABL1 [PMID 18491316, 19275932, 24927040, 25884760]; ABL2 [PMID 19275932, 24927040, 25884760]; PRKG2 [PMID 27251275, 29935031, 35066967].